ERCC2 (excision repair cross-complementing rodent repair deficiency, complementation group 2)
Signalling relations curated in SPIKE. Organism: Homo sapiens.

- Member of: SSL2-TFIIH (complex); TFIIH (complex)
- Upstream: CAK inhibits (-) ERCC2 by physical interaction [Sandrock 2001, PMID 11445587]
- Upstream: PD activates (+) ERCC2 by physical interaction [Mathieu 2010, PMID 20876134]
- Downstream: ERCC2 activates (+) Damage processing [Rubbi 2003, PMID 12574133]
- Interacts with: RAD52 (Y2H) [PMID 12372413]; RAD51 (IP) [PMID 12359753]; SQSTM1 (IP) [PMID 16189514]; TP53 (IP) [PMID 16713569]; MNAT1 (Y2H) [PMID 11445587]; CDK1 (IP) [PMID 16189514]; CDK7 (Y2H) [PMID 11445587]; GTF2H2 (IP) [PMID 16189514]; PD [PMID 20876134]; CAK (Y2H) [PMID 11445587]; ERCC3 (Y2H) [PMID 8652557]; ERCC5 (IP) [PMID 16713569]